Organism: Homo sapiens

Regulation collected from pathway and interaction resources:
1. MAP3K3 (Mitogen-activated protein kinase kinase kinase 3) acts on [this gene product] [PhosphoPoint, SPIKE; PMID 14743216, 17145710]
2. MAPKAPK5 (MAP kinase-activated protein kinase 5) activates [this gene product] [PhosphoSite, REACH, RLIMS-P, SIGNOR, iPTMnet; PMID 24309468]
3. AR (Androgen receptor) regulates transcription of [this gene product] [HTRIdb; PMID 20610535]
4. HSF1 (Heat shock factor protein 1) induces transcription of [this gene product] [ExTRI, HOCOMOCO, NTNU.Curated, ReMap, DoRothEA confidence C; PMID 22797943]
5. Phosphorylation at Ser149 by MAPKAPK5 [PhosphoSite, REACH, SIGNOR; PMID 24309468]
6. Phosphorylation at Ser151 by MAPKAPK5 [PhosphoSite, RLIMS-P, SIGNOR; PMID 24309468]
7. Phosphorylation at Ser171 by MAPKAPK5 [PhosphoSite, SIGNOR; PMID 24309468]
8. Binding partners, no direction known: ATG2A [SPIKE; PMID 20562859]; CDC37 [HINT, IntAct, Lit-BM-17; PMID 35271311, 21163940, 25036637]; CFTR [HINT, SPIKE; PMID 17110338, 26618866, 17145710]; HSPA1A [HPRD, SPIKE; PMID 10593983, 16713569, 20026329]; HSPA4 [Cui2007, HINT, Wang; PMID 14503850, 35271311]; HSPA5 [Cui2007, HINT, Wang; PMID 26496610, 35271311]; HSPA8 [HINT, SPIKE; PMID 10075921, 11093761, 20809635, 35271311, 16189514]; RPSA [Cui2007, Wang]; STUB1 [HPRD, Lit-BM-17, SPIKE; PMID 10330192, 16189514]; TTLL12 [HINT, HuRI, IntAct; PMID 33961781, 35271311, 32296183]; WIPI2 [SPIKE; PMID 20562859]

Intercellular roles and location: intracellular
NetPath pathways: T Cell Receptor (TCR)

Target: DNAJB1
Identifier: P25685
Protein name: DnaJ homolog subfamily B member 1